Equation: (Z)-2-phenyl-1-thioacetohydroximate + UDP-alpha-D-glucose = (Z)-desulfoglucotropeolin + UDP
Participants:
- (Z)-2-phenyl-1-thioacetohydroximate [phenylthioacetohydroximate]: CHEBI:58176; formula C8H8NOS, charge -1; SMILES O/N=C(\[S-])Cc1ccccc1
- UDP-alpha-D-glucose [UDP-α-D-glucose(2−)]: CHEBI:58885; formula C15H22N2O17P2, charge -2; SMILES O=c1ccn([C@@H]2O[C@H](COP(=O)([O-])OP(=O)([O-])O[C@H]3O[C@H](CO)[C@@H](O)[C@H](O)[C@H]3O)[C@@H](O)[C@H]2O)c(=O)[nH]1
- (Z)-desulfoglucotropeolin: CHEBI:136422; formula C14H19NO6S, charge 0; SMILES OC[C@H]1O[C@@H](S/C(Cc2ccccc2)=N\O)[C@H](O)[C@@H](O)[C@@H]1O
- UDP [UDP(3−)]: CHEBI:58223; formula C9H11N2O12P2, charge -3; SMILES O=c1ccn([C@@H]2O[C@H](COP(=O)([O-])OP(=O)([O-])[O-])[C@@H](O)[C@H]2O)c(=O)[nH]1
Reaction SMILES (left to right): O/N=C(\[S-])CC1=CC=CC=C1.O=C1C=CN([C@@H]2O[C@H](COP(=O)([O-])OP(=O)([O-])O[C@H]3O[C@H](CO)[C@@H](O)[C@H](O)[C@H]3O)[C@@H](O)[C@H]2O)C(=O)N1>>OC[C@H]1O[C@@H](S/C(CC2=CC=CC=C2)=N\O)[C@H](O)[C@@H](O)[C@@H]1O.O=C1C=CN([C@@H]2O[C@H](COP(=O)([O-])OP(=O)([O-])[O-])[C@@H](O)[C@H]2O)C(=O)N1
Status: approved, chemically balanced.

Enzymes curated in Swiss-Prot (1 proteins, 1 organisms):
- Arabidopsis thaliana (Mouse-ear cress): UGT74B1 (O48676; experimental; PMID:15584955)

Literature: PMID:8373190, PMID:11198818, PMID:15584955

Enzyme classification: EC 2.4.1.195, N-hydroxythioamide S-beta-glucosyltransferase
Gene Ontology function: GO:0047251 thiohydroximate beta-D-glucosyltransferase activity
Cross-references: MetaCyc 2.4.1.195-RXN; KEGG R03213
Rhea entry RHEA:13757.
